Schematic model of BRAFV600E signaling-induced epigenetic silencing by H3K27me3 in tumorigenesis
c-Myc is Required for BRAFV600E-Induced Epigenetic Silencing by H3K27me3 in Tumorigenesis. Yiping Qu, et al. Theranostics. 2017;7(7):2092-2107. PMC5485424, F9

Schematic model of BRAFV600E signaling-induced epigenetic silencing by H3K27me3 in tumorigenesis. BRAFV600E mutation constitutively activates the MAPK/Erk signaling, resulting in upregulation of its downstream effector c-Myc in many types of cancer particularly thyroid cancer and melanoma. In general, c-Myc is degraded via the ubiquitin-proteasome system. However, this process can be inhibited by activated PI3K/Akt pathway in cancer cells. When c-Myc translocates into the nucleus, it regulates the expression of its target genes through binding to their regulatory elements via interaction with its obligate partner MAX or other unknown mechanisms. In the present study, c-Myc regulates the expression of the PRC2 components, contributing to epigenetic silencing through two distinct mechanisms. First, c-Myc transcriptionally regulates the expression of the PRC2 components through binding to the regulatory elements within their promoters. Second, c-Myc transcriptionally represses the expression of a panel of miRNAs, whereas some of them target and regulate the expression of the PRC2 components at post-transcriptional levels. In addition, BRAFV600E signaling also induces epigenetic silencing through Erk1/2-induced RNAPII poising and chromatin architecture.

Automatic matches of the figure's words to Homo sapiens gene names (unchecked): DROSHA, MAX, GC, EZH2, EZH1, SET, SUZ12, EED, AEBP2, JARID2
